Geranyl diphosphate biosynthesis in Aspergillus fumigatus (strain ATCC MYA-4609 / CBS 101355 / FGSC A1100 / Af293) (Neosartorya fumigata)

Class: Isoprenoid biosynthesis

Sub-pathway: geranyl diphosphate from dimethylallyl diphosphate and isopentenyl diphosphate
Step 1 of 1: Farnesyl pyrophosphate synthase erg20, gene erg20, UniProt Q4WEB8, EC 2.5.1.10, 2.5.1.1
  isopentenyl diphosphate + dimethylallyl diphosphate => (2E)-geranyl diphosphate + diphosphate [RHEA:22408] PMID:16110826
  isopentenyl diphosphate + (2E)-geranyl diphosphate => (2E,6E)-farnesyl diphosphate + diphosphate [RHEA:19361] PMID:16110826
  Cofactors: Mg(2+)
  Evidence for the pathway: curator inference (PMID:16110826)
